# NsrR - Moraxellaceae

Organism: Moraxellaceae
Source: RegPrecise 3
Regulator type: Transcription factor
Regulation mode: repressor
Genomes: Acinetobacter sp. ADP1 (2 genes); Psychrobacter sp. PRwf-1 (3 genes); Acinetobacter baumannii AB0057 (2 genes)
Most common sites: AGATGCATTGCAAATACATCT, AAATGTATTTTGAATATATCT, ACATTCATTATAAATACATCT, ACATTCATTTTAAATGAATGT, ACATTCATTTTAAATGAATCT, AGATTCATTTGAAATGAATCT

Regulated gene orthologs, most conserved first:
- hmp (Flavohemoprotein (Hemoglobin-like protein) (Flavohemoglobin) (Nitric oxide dioxygenase) (EC 1.14.12.17)): 3 of 3 genomes (ACIAD3226, PsycPRwf_0670, AB57_3535)
- nsrR (Nitrite-sensitive transcriptional repressor NsrR): 2 of 3 genomes (ACIAD3227, AB57_3536)
- nnrS (NnrS protein involved in response to NO): 1 of 3 genomes (PsycPRwf_0765)
- norB (Nitric-oxide reductase (EC 1.7.99.7), quinol-dependent): 1 of 3 genomes (PsycPRwf_1520)

Biological process: Nitrosative stress response
Effector: Nitric oxide
Regulator family: Rrf2
